EC 6.3.2.38: N2-citryl-N6-acetyl-N6-hydroxylysine synthase (BRENDA)
Reaction: 2 ATP + citrate + N6-acetyl-N6-hydroxy-L-lysine + H2O = 2 ADP + 2 phosphate + N2-citryl-N6-acetyl-N6-hydroxy-L-lysine
Class: Ligases > Forming carbon-nitrogen bonds > Acid—amino-acid ligases (peptide synthases)
Synonyms: aerD, iuacA, iucA, Nalpha-citryl-Nepsilon-acetyl-Nepsilon-hydroxylysine synthase
MetaCyc pathways: aerobactin biosynthesis

Lorenzo de, V.; Bindereif, A.; Paw, B.H.; Neilands, J.B. Aerobactin biosynthesis and transport genes of plasmid ColV-K30 in Escherichia coli K-12 (1986), J. Bacteriol., 165, 570-578.
Organisms: Escherichia coli
Protein: iucA (Q47316)
Natural substrates and products: 2 ATP + citrate + N6-acetyl-N6-hydroxy-L-lysine + H2O -> 2 ADP + 2 phosphate + N2-citryl-N6-acetyl-N6-hydroxy-L-lysine
Molecular weight: 63000 Da
Names used: iuacA

Appanna, D.L.; Grundy, B.J.; Szczepan, E.W.; Viswanatha, T. Aerobactin synthesis in a cell-free system of Aerobacter aerogenes 62-1 (1984), Biochim. Biophys. Acta, 801, 437-443.
Organisms: Klebsiella aerogenes, Klebsiella aerogenes 62-1
Natural substrates and products: 2 ATP + citrate + N6-acetyl-N6-hydroxy-L-lysine + H2O -> 2 ADP + 2 phosphate + N2-citryl-N6-acetyl-N6-hydroxy-L-lysine [Klebsiella aerogenes, Klebsiella aerogenes 62-1]
Substrates and products: 2 alpha,beta-methylene-ATP + citrate + N6-acetyl-N6-hydroxy-L-lysine + H2O -> 2 alpha,beta-methylene-ADP + 2 phosphate + N2-citryl-N6-acetyl-N6-hydroxy-L-lysine (no activity with beta-gamma-ATP) [Klebsiella aerogenes, Klebsiella aerogenes 62-1]; 2 ATP + citrate + N6-acetyl-N6-hydroxy-L-lysine + H2O -> 2 ADP + 2 phosphate + N2-citryl-N6-acetyl-N6-hydroxy-L-lysine (absolute requirement for ATP in aerobactin production. Other nucleoside triphosphates (UTP, CTP and GTP) are not effective in promoting aerobactin synthesis. Utilization of ATP (decrease in its concentration) is also noted when L-lysine or glycine or L-norleucine is used in the place of N6-acetyl-N6-hydroxylysine) [Klebsiella aerogenes, Klebsiella aerogenes 62-1]
Metals and ions: Mg2+ (dependent on) [Klebsiella aerogenes]
Inhibitors (-): N-ethylmaleimide [Klebsiella aerogenes]; p-chloromercuribenzoate [Klebsiella aerogenes]
Temperature optimum: 37 °C (assay at) [Klebsiella aerogenes]
Purification: partial [Klebsiella aerogenes]

Gibson, F.; Magrath, D.I. The isolation and characterization of a hydroxamic acid (aerobactin) formed by Aerobacter aerogenes 62-I (1969), Biochim. Biophys. Acta, 192, 175-184.
Organisms: Klebsiella aerogenes, Klebsiella aerogenes 62-1
Natural substrates and products: 2 ATP + citrate + N6-acetyl-N6-hydroxy-L-lysine + H2O -> 2 ADP + 2 phosphate + N2-citryl-N6-acetyl-N6-hydroxy-L-lysine (the enzyme catalyses the second of two synthase reactions to link N6-acetyl-N6-hydroxy-L-lysine and citrate in biosynthesis of aerobactin. Aerobactin is excreted by cultures of Aerobacter aerogenes 62-I and related strains when growing in an iron-deficient medium) [Klebsiella aerogenes, Klebsiella aerogenes 62-1]

Challis, G.L. A widely distributed bacterial pathway for siderophore biosynthesis independent of nonribosomal peptide synthetases (2005), ChemBioChem, 6, 601-611.
Organisms: Escherichia coli
Natural substrates and products: 2 ATP + citrate + N6-acetyl-N6-hydroxy-L-lysine + H2O -> 2 ADP + 2 phosphate + N2-citryl-N6-acetyl-N6-hydroxy-L-lysine (the enzyme is involved in biosynthesis of aerobactin)
Substrates and products: 2 ATP + citrate + N6-acetyl-N6-hydroxy-L-lysine + H2O -> 2 ADP + 2 phosphate + N2-citryl-N6-acetyl-N6-hydroxy-L-lysine
Names used: iucA

Gross, R.; Engelbrecht, F.; Braun, V. Identification of the genes and their polypeptide products responsible for aerobactin synthesis by pColV plasmids (1985), Mol. Gen. Genet., 201, 204-212.
Organisms: Escherichia coli
Natural substrates and products: 2 ATP + citrate + N6-acetyl-N6-hydroxy-L-lysine + H2O -> 2 ADP + 2 phosphate + N2-citryl-N6-acetyl-N6-hydroxy-L-lysine
Molecular weight: 60000 Da
Names used: aerD